N-(2-aminoethyl)glycine
Mus musculus, Comparative Toxicogenomics Database, MeSH C028791

Effects on cell and tissue processes:
- [2,4-diaminobutyric acid results in increased susceptibility to [N-(2-aminoethyl)glycine co-treated with Amino Acids analog]] which results in increased negative regulation of cell population proliferation, in Motor Neurons, Hybrid Cells (PMID 31029734)
- [2,4-diaminobutyric acid results in increased susceptibility to N-(2-aminoethyl)glycine] which results in increased negative regulation of cell population proliferation, in Motor Neurons, Hybrid Cells (PMID 31029734)
- [Amino Acids analog results in increased susceptibility to [2,4-diaminobutyric acid co-treated with N-(2-aminoethyl)glycine]] which results in increased negative regulation of cell population proliferation, in Motor Neurons, Hybrid Cells (PMID 31029734)
- N-(2-aminoethyl)glycine results in increased negative regulation of cell population proliferation, in Motor Neurons, Hybrid Cells (PMID 31029734)
- [N-(2-aminoethyl)glycine results in increased susceptibility to [2,4-diaminobutyric acid co-treated with Amino Acids analog]] which results in increased negative regulation of cell population proliferation, in Motor Neurons, Hybrid Cells (PMID 31029734)
- [N-(2-aminoethyl)glycine results in increased susceptibility to 2,4-diaminobutyric acid] which results in increased negative regulation of cell population proliferation, in Motor Neurons, Hybrid Cells (PMID 31029734)
- N-(2-aminoethyl)glycine results in increased positive regulation of cell death, in Motor Neurons, Hybrid Cells (PMID 31029734)
- [2,4-diaminobutyric acid results in increased susceptibility to [N-(2-aminoethyl)glycine co-treated with Amino Acids analog]] which results in increased positive regulation of cysteine-type endopeptidase activity involved in execution phase of apoptosis, in Motor Neurons, Hybrid Cells (PMID 31029734)
- [2,4-diaminobutyric acid results in increased susceptibility to N-(2-aminoethyl)glycine] which results in increased positive regulation of cysteine-type endopeptidase activity involved in execution phase of apoptosis, in Motor Neurons, Hybrid Cells (PMID 31029734)
- [Amino Acids analog results in increased susceptibility to [2,4-diaminobutyric acid co-treated with N-(2-aminoethyl)glycine]] which results in increased positive regulation of cysteine-type endopeptidase activity involved in execution phase of apoptosis, in Motor Neurons, Hybrid Cells (PMID 31029734)
- N-(2-aminoethyl)glycine results in increased positive regulation of cysteine-type endopeptidase activity involved in execution phase of apoptosis, in Motor Neurons, Hybrid Cells (PMID 31029734)
- [N-(2-aminoethyl)glycine results in increased susceptibility to [2,4-diaminobutyric acid co-treated with Amino Acids analog]] which results in increased positive regulation of cysteine-type endopeptidase activity involved in execution phase of apoptosis, in Motor Neurons, Hybrid Cells (PMID 31029734)
- [N-(2-aminoethyl)glycine results in increased susceptibility to 2,4-diaminobutyric acid] which results in increased positive regulation of cysteine-type endopeptidase activity involved in execution phase of apoptosis, in Motor Neurons, Hybrid Cells (PMID 31029734)
- 6-hydroxy-2,5,7,8-tetramethylchroman-2-carboxylic acid inhibits the reaction [N-(2-aminoethyl)glycine results in increased positive regulation of neuron death], in Cerebral Cortex, Neurons, Neuroglia, Cells, Cultured (PMID 32585217)
- 6-methyl-2-(phenylethynyl)pyridine inhibits the reaction [N-(2-aminoethyl)glycine results in increased positive regulation of neuron death], in Cerebral Cortex, Neurons, Neuroglia, Cells, Cultured (PMID 32585217)
- N-(2-aminoethyl)glycine results in increased positive regulation of neuron death, in Cerebral Cortex, Neurons, Neuroglia, Cells, Cultured (PMID 32585217)
